Text mining of the figure suggests these Homo sapiens genes: EGF, EGFR, LPA, RASSF1, MST1, LATS1, LATS2, CTNNB1, ABL1, ABL2

Caption: Schematic representation of the pharmacological compounds (black boxes) that inhibit YAP and TAZ oncogenic function through targeting YAP and TAZ or the main proteins and pathways that influence YAP and TAZ in lung cancer. Honokiol reactivates LKB1 and inhibits the YAP/TAZ/β-catenin oncogenic pathway. Statins and norcantharidin (NCTD) inhibit the mevalonate pathway and the production of monounsaturated fatty acids—two biosynthetic pathways of lipids that are increased in tumorigenesis. Through the inhibition of these two pathways, statins and norcantharidin inhibit oncogenic YAP, TAZ, and β-catenin signaling. Statins also inhibit EGFR autophosphorylation and β-catenin activation and nuclear translocation. Rottlerin is a natural polyphenolic compound which inhibits oncogenic TAZ in lung. EGFR inhibitors are too many to be listed here, but they inhibit the EGFR receptors and their downstream effectors and their inhibition has a synergistic effect when combined with YAP inhibition mediated by Verteporfin. This latter impairs the binding of YAP with the oncogenic transcription factors TEADs. Black arrows indicate pharmacological activation of the targeted proteins or pathways. Black blunt lines indicate pharmacological inhibition of the targeted proteins or pathways. As in previous figures, lines or arrows in red indicate signals which eventually activate nuclear YAP/TAZ, while lines or arrows in blue indicate signals or proteins which eventually inhibit nuclear YAP/TAZ, through mechanisms either dependent on or independent of Hippo pathway core kinases. Dashed arrows indicate reciprocal crosstalk between receptors and their downstream transduction.
Paper: YAP and TAZ in Lung Cancer: Oncogenic Role and Clinical Targeting. Federica Lo Sardo, et al. Cancers (Basel). 2018 May;10(5):137. PMC5977110, Figure 5
Pathway figure: Pathways that influence YAP and TAZ in lung cancer
